Organism: Homo sapiens

Ligands in cell-cell communication lists:
FGFR1 (Fibroblast growth factor receptor 1): listed by HPMR (via LIANA); most lists have ligand and receptor the other way round

Receptor: FGF1
Protein name: Fibroblast growth factor 1